MNXR106312: ATP-binding Cassette (ABC)

Reaction: propanoyl-CoA [side 1] + H(+) [side 2] + ADP [side 2] + phosphate [side 2] = propanoyl-CoA [side 2] + ATP [side 2] + H2O [side 2]
Mass and charge balanced. Transport between compartments.
EC numbers: 3.A.1.203.3

The same reaction in each source database:
- BiGG r2499 (ATP-binding Cassette (ABC)): ADP C10H12N5O10P2 [cytosol] + H+ [cytosol] + Phosphate [cytosol] + Propanoyl-CoA [peroxisome] = ATP C10H12N5O13P3 [cytosol] + H2O H2O [cytosol] + Propanoyl-CoA [cytosol]
- VMH r2499: Water [cytosol] + ATP [cytosol] + Propanoyl-CoA [cytosol] => h [cytosol] + ADP [cytosol] + hydrogenphosphate [cytosol] + Propanoyl-CoA [peroxisome]
